FASTKD2 (FAST kinase domains 2)
Signalling relations curated in SPIKE. Organism: Homo sapiens.

- Interacts with: TRAF6 (Y2H) [PMID 17145710, 17353931]; TSC22D1 (Y2H) [PMID 17145710, 17353931]; PHLDA3 (Y2H) [PMID 17145710, 17353931]